Organism: Homo sapiens

Complexes listed under this subunit:
- ACADM x4, [this subunit], ETFB [PDB; PDB:2a1t, PDB:1t9g]
- ETF: CHEBI:456215, CHEBI:57692, [this subunit], ETFB [SIGNOR]
- Mitochondrial electron transfer flavoprotein complex: [this subunit], ETFB [ComplexPortal, PDB; PMID 17941859, 8525056, 25416781, 8962055, 14755292; PDB:2a1u, PDB:1efv]

Subunit: ETFA